SLC34A2 (solute carrier family 34 member 2)
Homo sapiens, OmniPath curated transcription factor targets

Targets, with the resources that list them (1):
- VDR (vitamin D receptor): KEGG
